(3R)-hydroxy-(5Z)-tetradecenoyl-CoA + NAD(+) = 3-oxo-(5Z-tetradecenoyl)-CoA + NADH + H(+)
Rhea reaction RHEA:86191

Left side:
- (3R)-hydroxy-(5Z)-tetradecenoyl-CoA [(3R,5Z)-hydroxytetradec-5-enoyl-CoA(4−)]: CHEBI:235454; formula C35H56N7O18P3S, charge -4; SMILES CCCCCCCC/C=C\C[C@@H](O)CC(=O)SCCNC(=O)CCNC(=O)[C@H](O)C(C)(C)COP(=O)([O-])OP(=O)([O-])OC[C@H]1O[C@@H](n2cnc3c(N)ncnc32)[C@H](O)[C@@H]1OP(=O)([O-])[O-]
- NAD(+) [NAD(1−)]: CHEBI:57540; formula C21H26N7O14P2, charge -1; SMILES NC(=O)c1ccc[n+]([C@@H]2O[C@H](COP(=O)([O-])OP(=O)([O-])OC[C@H]3O[C@@H](n4cnc5c(N)ncnc54)[C@H](O)[C@@H]3O)[C@@H](O)[C@H]2O)c1
Right side:
- 3-oxo-(5Z-tetradecenoyl)-CoA [(5Z)-3-oxotetradecenoyl-CoA(4−)]: CHEBI:87707; formula C35H54N7O18P3S, charge -4; SMILES CCCCCCCC/C=C\CC(=O)CC(=O)SCCNC(=O)CCNC(=O)[C@H](O)C(C)(C)COP(=O)([O-])OP(=O)([O-])OC[C@H]1O[C@@H](n2cnc3c(N)ncnc32)[C@H](O)[C@@H]1OP(=O)([O-])[O-]
- NADH [NADH(2−)]: CHEBI:57945; formula C21H27N7O14P2, charge -2; SMILES NC(=O)C1=CN([C@@H]2O[C@H](COP(=O)([O-])OP(=O)([O-])OC[C@H]3O[C@@H](n4cnc5c(N)ncnc54)[C@H](O)[C@@H]3O)[C@@H](O)[C@H]2O)C=CC1
- H(+) [hydron]: CHEBI:15378; formula H, charge 1; SMILES [H+]
Reaction SMILES (left to right): CCCCCCCC/C=C\C[C@@H](O)CC(=O)SCCNC(=O)CCNC(=O)[C@H](O)C(C)(C)COP(=O)([O-])OP(=O)([O-])OC[C@H]1O[C@@H](N2C=NC3=C2N=CN=C3N)[C@H](O)[C@@H]1OP(=O)([O-])[O-].NC(=O)C1=CC=C[N+]([C@@H]2O[C@H](COP(=O)([O-])OP(=O)([O-])OC[C@H]3O[C@@H](N4C=NC5=C4N=CN=C5N)[C@H](O)[C@@H]3O)[C@@H](O)[C@H]2O)=C1>>CCCCCCCC/C=C\CC(=O)CC(=O)SCCNC(=O)CCNC(=O)[C@H](O)C(C)(C)COP(=O)([O-])OP(=O)([O-])OC[C@H]1O[C@@H](N2C=NC3=C2N=CN=C3N)[C@H](O)[C@@H]1OP(=O)([O-])[O-].NC(=O)C1=CN([C@@H]2O[C@H](COP(=O)([O-])OP(=O)([O-])OC[C@H]3O[C@@H](N4C=NC5=C4N=CN=C5N)[C@H](O)[C@@H]3O)[C@@H](O)[C@H]2O)C=CC1.[H+]
Status: preliminary, chemically balanced.
Comment: Inferred from experimental evidence in parent RHEA:78935.
Specific form of: a long-chain (3R)-hydroxyacyl-CoA + NAD(+) = a long-chain 3-oxo-fatty acyl-CoA + NADH + H(+) (RHEA:78935)

Enzymes curated in Swiss-Prot (3 proteins, 3 organisms):
- Homo sapiens (Human): HSD17B4, Peroxisomal multifunctional enzyme type 2 (P51659; physiological direction left-to-right; curator inference; PMID:11734571, PMID:15060085)
- Mus musculus (Mouse): Hsd17b4, Peroxisomal multifunctional enzyme type 2 (P51660; physiological direction left-to-right; by similarity)
- Rattus norvegicus (Rat): Hsd17b4, Peroxisomal multifunctional enzyme type 2 (P97852; physiological direction left-to-right; by similarity)

Literature: PMID:35951481
